Protein: CARHSP1 (calcium regulated heat stable protein 1)
Organism: Homo sapiens
Source: PhosphoSitePlus regulatory sites
Protein type: RNA-binding
UniProt: Q9Y2V2

Modified sites with a known effect (1):
- S41 phosphorylation: LRGNVVPsPLPTRRT | function: molecular association, regulation; intracellular localization | other binding: DNA (disrupted) | note: phosphomimetic S41D mutation abolishes the ssDNA binding in vitro and releases CaRHSP1 from stress granules | PMID 21177848
